KDM2A (Homo sapiens): relations recorded in Comparative Toxicogenomics Database
Pathway Commons computed the links between genes from records about chemicals. Many just mean that two genes share a chemical or a treatment in the cited papers.

KDM2A changes the state of ESR1 [PMID 37315367].
KDM2A controls expression of CDKN2A [PMID 31551408]; TET2 [PMID 37315367].
KDM2A has its expression controlled by ESR1 [PMID 37315367].
KDM2A has its state changed by ABCC2 [PMID 29681089, 31551408]; AGTR1 [PMID 26599707, 31551408]; APP [PMID 31551408, 33971107]; BICD1 [PMID 31551408, 31846791]; CAT [PMID 30477822, 31551408]; CDH13 [PMID 30476760, 31551408]; CYP1A1 [PMID 29627601, 29681089, 31551408]; CYP1A2 [PMID 29681089, 31551408]; CYP2B6 [PMID 29681089, 31551408]; CYP2C19 [PMID 29681089, 31551408]; CYP2D6 [PMID 29681089, 31551408]; GEMIN4 [PMID 31551408]; GRB14 [PMID 27281273, 31551408]; GSTP1 [PMID 22228263, 24117884, 30477822, 31551408]; IL1F10 [PMID 31551408, 31846791]; IL1RN [PMID 31551408, 31846791]; IL6 [PMID 25133672, 26911440, 31551408]; KCNQ1 [PMID 27281273, 31551408]; MIR149 [PMID 31551408, 34331613]; NAT2 [PMID 29681089, 31551408]; PRKAA2 [PMID 29753072, 31551408]; PSEN1 [PMID 31551408, 33971107]; PTPRD [PMID 27281273, 31551408]; SLCO1B1 [PMID 29681089, 31551408]; SLCO1B3 [PMID 29681089, 31551408].
KDM2A has its state changed by SOD2 [PMID 30477822, 31551408]; TAB2 [PMID 31551408]; TRPV1 [PMID 26599707, 31551408]; UBE2E2 [PMID 27281273, 31551408]; VPS26A [PMID 27281273, 31551408]; XPC [PMID 26655675, 31551408].
KDM2A is affected by 4,4'-sulfonyldiphenol [PMID 37315367]; Arsenic Trioxide [PMID 20458559]; CGP 52608 [PMID 28238834]; FR900359 [PMID 37730182]; N(alpha)-methyl-L-tryptophan [PMID 31054353]; N-acetyl-L-cysteine [PMID 31551408]; Silver [PMID 26014281]; Zinc deficiency [PMID 18593933]; acrolein [PMID 32699268]; acrylamide [PMID 32763439]; all-trans-retinoic acid [PMID 33167477]; alpha-pinene [PMID 32699268]; benzo[a]pyrene [PMID 27901495]; bisphenol A [PMID 25181051, 28196854, 30816183, 37315367]; caffeine [PMID 35688186]; cobalt dichloride [PMID 19320972, 19376846]; copper(II) chloride [PMID 17211630]; copper(II) sulfate [PMID 19549813]; coumarin [PMID 35688186]; dicrotophos [PMID 28302478]; doxorubicin [PMID 29803840]; hydrogen peroxide [PMID 18951874]; ozone [PMID 32699268, 35430440]; paracetamol [PMID 21420995, 33387578]; urethane [PMID 28818685].
KDM2A is affected by valproic acid [PMID 25979313, 29154799]; volatile organic compound [PMID 32699268]; vorinostat [PMID 27188386].
KDM2A is in a complex with CDKN2A; ESR1; RORA; TET1; TET2.